13,14-dihydro-15-oxo-prostaglandin E1 (cpd37416) in ModelSEED biochemistry

formula C20H33O5, charge -1; SMILES CCCCCC(=O)CC[C@H]1[C@H](O)CC(=O)[C@@H]1CCCCCCC(=O)[O-]; InChIKey CDUVSQMTLOYKTR-ZHALLVOQSA-M

Synonyms: (11alpha)-11-hydroxy-9,15-dioxoprostan-1-oate; 11alpha-hydroxy-9,15-dioxoprostan-1-oate; 13,14-dihydro-15-oxo-PGE1; 13,14-dihydro-15-oxo-PGE1(1-); 15-dehydro-13,14-dihydro-prostaglandin E1

MetaCyc CPD-25749; ChEBI 133408

Formed in:
- NADPH + H+ + (13E)-11alpha-Hydroxy-9,15-dioxoprost-13-enoate => NADP + 13,14-dihydro-15-oxo-prostaglandin E1 (rxn52989)
- NADP + 13,14-dihydro-prostaglandin E1 <=> NADPH + H+ + 13,14-dihydro-15-oxo-prostaglandin E1 (rxn57734)
- Prostaglandin D1 => 13,14-dihydro-15-oxo-prostaglandin E1 (rxn60716)